D-arabinono-1,4-lactone oxidase (ALO1, YML086C, UniProt P54783); also called ALO, L-galactono-gamma-lactone oxidase

Organism: Saccharomyces cerevisiae S288C
EC: 1.1.3.37
Location: Mitochondrion membrane.
General function: Involved in D-arabinono-1,4-lactone oxidase activity
Specific function: Can oxidize L-gulono-1,4-lactone as well as D-arabinono- 1,4-lactone and L-galactono-1,4-lactone

Reactions
D-arabinono-1,4-lactone + oxygen <=> Hydrogen peroxide + dehydro-D-arabinono-1,4-lactone

Metabolites
D-arabinono-1,4-lactone; dehydro-D-arabinono-1,4-lactone; Hydrogen peroxide; oxygen

Gene Ontology
Component: cell part; membrane
Function: nucleoside binding; purine nucleoside binding; adenyl nucleotide binding; FAD or FADH2 binding; oxidoreductase activity; oxidoreductase activity, acting on CH-OH group of donors; oxidoreductase activity, acting on the CH-OH group of donors, oxygen as acceptor; D-arabinono-1,4-lactone oxidase activity; catalytic activity; binding
Process: oxidation reduction; metabolic process; biosynthetic process

References
PMID 10094636, PMID 9169872, PMID 17322287, PMID 14562106